MNXR205376: reaction in the MetaNetX namespace

Reaction: (S)-carnitine (MNXM1105736) [side 1] + O-dodecanoyl-R-carnitine (MNXM731397) [side 2] = (S)-carnitine (MNXM1105736) [side 2] + O-dodecanoyl-R-carnitine (MNXM731397) [side 1]
Mass and charge balanced. Transport between compartments.

The same reaction in each source database:
- VMH HMR_2603: L-Carnitine [cytosol] + Dodecanoylcarnitine [mitochondrion] => L-Carnitine [mitochondrion] + Dodecanoylcarnitine [cytosol]
- VMH HMR_2787: L-Carnitine [cytosol] + Dodecanoylcarnitine [endoplasmic reticulum] => L-Carnitine [endoplasmic reticulum] + Dodecanoylcarnitine [cytosol]
